L-2-Amino-adipic acid + 2-Oxo-glutaric acid = 2-Oxo-adipic acid + L-Glutamic acid ( Lysine degradation )

Organism: Homo sapiens
Source: INOH (Pathway Commons 12) MI0029513

Steps:

Step 1. Transference
2-Oxo-glutaric acid + L-2-Amino-adipic acid <=> L-Glutamic acid + 2-Oxo-adipic acid
Takes place in: cell
Enzyme or catalyst: AADAT
Follows, from another pathway: NAD+ + L-2-Amino-adipate 6-semialdehyde + H2O = NADH + L-2-Amino-adipic acid ( Lysine degradation )

Participating genes (1): AADAT